Organism: Mus musculus

Receptors in cell-cell communication lists:
1. Fpr1 (N-formyl peptide receptor 1): listed by ConnectomeDB2025; PMID 29853563
2. Fpr2 (Formyl peptide receptor 2): listed by ConnectomeDB2025; PMID 29853563

Ligand: Fam3d
Protein name: Protein FAM3D